Reaction: 3-oxo-(13Z)-eicosenoyl-CoA (MNXM1101933) + CO2 (MNXM13) + 3 H(+) (MNXM1) + CoA (MNXM727276) = malonyl-CoA (MNXM1106093) + Vaccenyl coenzyme A (MNXM4868)
Mass and charge balanced.
Compounds:
- 3-oxo-(13Z)-eicosenoyl-CoA (MNXM1101933; chebi:76559), C41H66N7O18P3S, charge -4, SMILES CCCCCC/C=C\CCCCCCCCCC(=O)CC(=O)SCCNC(=O)CCNC(=O)[C@H](O)C(C)(C)COP(=O)([O-])OP(=O)([O-])OC[C@H]1O[C@@H](N2C=NC3=C2N=CN=C3N)[C@H](O)[C@@H]1OP(=O)([O-])[O-]
- CO2 (MNXM13; chebi:16526), CO2, charge 0, SMILES O=C=O
- H(+) (MNXM1; mnx:PROTON), H, charge 1, SMILES [H+]
- CoA (MNXM727276; chebi:57287), C21H32N7O16P3S, charge -4, SMILES CC(C)(COP(=O)([O-])OP(=O)([O-])OC[C@H]1O[C@@H](N2C=NC3=C2N=CN=C3N)[C@H](O)[C@@H]1OP(=O)([O-])[O-])[C@@H](O)C(=O)NCCC(=O)NCCS
- malonyl-CoA (MNXM1106093; chebi:57384), C24H33N7O19P3S, charge -5, SMILES CC(C)(COP(=O)([O-])OP(=O)([O-])OC[C@H]1O[C@@H](N2C=NC3=C2N=CN=C3N)[C@H](O)[C@@H]1OP(=O)([O-])[O-])[C@@H](O)C(=O)NCCC(=O)NCCSC(=O)CC(=O)[O-]
- Vaccenyl coenzyme A (MNXM4868; biggM:vacccoa), C39H68N7O17P3S, charge 0, SMILES CCCCCC/C=C\CCCCCCCCCC(=O)SCCN=C(O)CCN=C(O)C(O)C(C)(C)COP(=O)(O)OP(=O)(O)OC[C@H]1O[C@@H](N2C=NC3=C(N)N=CN=C32)[C@H](O)[C@@H]1OP(=O)(O)O

The same reaction in each source database:
- BiGG: CO2 CO2 + Coenzyme A + 3-Oxo-13-Cis-Eicosenoyl Coenzyme A = H+ + Malonyl CoA C24H33N7O19P3S + Vaccenyl coenzyme A

Names: Very-Long-Chain 3-Oxoacyl Coenzyme A Synthase

Source identifiers: BiGG HMR_2342
MetaNetX MNXR158500
